OR6X1 (Homo sapiens): relations recorded in Comparative Toxicogenomics Database
Pathway Commons computed the links between genes from records about chemicals. Many just mean that two genes share a chemical or a treatment in the cited papers.

OR6X1 is affected by CGP 52608 [PMID 28238834]; benzo[a]pyrene [PMID 27901495].
OR6X1 is in a complex with RORA.